Equation: [thyroglobulin]-3-iodo-L-tyrosine + iodide + H2O2 + H(+) = [thyroglobulin]-3,5-diiodo-L-tyrosine + 2 H2O
Left side:
- [thyroglobulin]-3-iodo-L-tyrosine: GENERIC:12275; reactive part 3-iodo-L-tyrosine residue (CHEBI:90870)
- iodide: CHEBI:16382; formula I, charge -1; SMILES [I-]
- H2O2 [hydrogen peroxide]: CHEBI:16240; formula H2O2, charge 0; SMILES OO
- H(+) [hydron]: CHEBI:15378; formula H, charge 1; SMILES [H+]
Right side:
- [thyroglobulin]-3,5-diiodo-L-tyrosine: GENERIC:12276; reactive part 3,5-diiodo-L-tyrosine residue (CHEBI:90871)
- 2 x H2O [water]: CHEBI:15377; formula H2O, charge 0; SMILES O
Reaction SMILES (left to right): *N[C@@H](CC1=CC=C(O)C(I)=C1)C(*)=O.[I-].[H]OO[H].[H+]>>*N[C@@H](CC1=CC(I)=C(O)C(I)=C1)C(*)=O.[H]O[H].[H]O[H]
Status: approved, chemically balanced.

Enzymes curated in Swiss-Prot (5 proteins, 5 organisms):
- Sus scrofa (Pig): TPO (P09933; experimental; PMID:12325367, PMID:2996435, PMID:7142155)
- Canis lupus familiaris (Dog) (Canis familiaris): TPO (Q8HYB7; by similarity)
- Homo sapiens (Human): TPO (P07202; by similarity)
- Mus musculus (Mouse): Tpo (P35419; by similarity)
- Rattus norvegicus (Rat): Tpo (P14650; by similarity)

Literature: PMID:7142155, PMID:8448141, PMID:16098474, PMID:6706930, PMID:7021557, PMID:8651700, PMID:2996435

Enzyme classification: EC 1.11.1.8, iodide peroxidase
Gene Ontology function: GO:0004447 iodide peroxidase activity
Cross-references: MetaCyc RXN-10469
Rhea entry RHEA:48960.
